EC 2.8.2.26: quercetin-3-sulfate 3'-sulfotransferase (BRENDA)
KEGG pathways: Flavone and flavonol biosynthesis
MetaCyc pathways: quercetin sulfate biosynthesis

Varin, L. Enzymatic synthesis of sulphated flavonois in Flaveria spp. (1988), Bull. Liaison-Groupe Polyphenols, 14, 248-257.
Organisms: Flaveria chlorifolia
Natural substrates and products: 3'-phosphoadenylylsulfate + quercetin 3-sulfate -> adenosine 3',5'-bisphosphate + quercetin 3,3'-bissulfate; sulfation at 3'-positions is second step in formation of polysulfated flavonoids
Substrates and products: 3'-phosphoadenylylsulfate + tamarixetin 3-sulfate -> adenosine 3',5'-bisphosphate + ?; kaempferol 3-sulfate, isorhamnetin 3-sulfate or other flavonol aglycones are no substrates
KM: 0.00029 mM for quercetin 3-sulfate; 0.00035 mM for 3'-phosphoadenylylsulfate
Source tissue: seed
Molecular weight: 35000 Da (gel filtration)
pH optimum: 7.5
Purification: partial

Varin, L.; Ibrahim, R.K. Partial purification and characterization of three flavonol-specific sulfotransferases from Flaveria chloraefolia (1989), Plant Physiol., 90, 977-981.
Organisms: Flaveria chlorifolia
Natural substrates and products: 3'-phosphoadenylylsulfate + quercetin 3-sulfate -> adenosine 3',5'-bisphosphate + quercetin 3,3'-bissulfate
Substrates and products: 3'-phosphoadenylylsulfate + patuletin 3-sulfate -> adenosine 3',5'-bisphosphate + ? (33% of activity compared to quercetin 3-sulfate); 3'-phosphoadenylylsulfate + tamarixetin 3-sulfate -> adenosine 3',5'-bisphosphate + ? (33% of activity compared to quercetin 3-sulfate); kaempferol 3-sulfate, isorhamnetin 3-sulfate or other flavonol aglycones are no substrates
Inhibitors (-): EDTA up to 10 mM, or SH-group reagents, e.g. p-chloromercuribenzoate, iodoacetate, iodoacetamide at 1 and 10 mM, are not inhibitory
KM: 0.00029 mM for quercetin 3-sulfate; 0.00035 mM for 3'-phosphoadenylylsulfate
Specific activity: 0.0025 µmol/min/mg
Source tissue: shoot tip
Molecular weight: 35000 Da (gel filtration)
pH optimum: 7.5
Storage: -20°C, 1 mg/ml bovine serum albumin, half-life of 3 days; 4°C, half-life of 24 h
Purification: partial